Network: AREG-EGFR-PI3K signaling pathway
KEGG network element N00284, Homo sapiens
Type: Reference

[Definition]
AREG -> EGFR -> PI3K -> PIP3 -> AKT -> MTOR -> S6K

[Steps]
1. AREG activates EGFR.
2. EGFR activates PI3K (PIK3CA, PIK3CB, PIK3CD).
3. PI3K leads to PIP3 (Phosphatidylinositol-3, 4, 5-trisphosphate).
4. PIP3 activates AKT (AKT1, AKT2, AKT3).
5. AKT activates MTOR.
6. MTOR activates S6K (RPS6KB1, RPS6KB2).

[Metabolites]
* Phosphatidylinositol-3,4,5-trisphosphate (C05981)

[Genes]
* AREG; amphiregulin (GeneID 374)
* EGFR; epidermal growth factor receptor (GeneID 1956)
* PIK3CA; phosphatidylinositol-4,5-bisphosphate 3-kinase catalytic subunit alpha (GeneID 5290)
* PIK3CB; phosphatidylinositol-4,5-bisphosphate 3-kinase catalytic subunit beta (GeneID 5291)
* PIK3CD; phosphatidylinositol-4,5-bisphosphate 3-kinase catalytic subunit delta (GeneID 5293)
* AKT1; AKT serine/threonine kinase 1 (GeneID 207)
* AKT2; AKT serine/threonine kinase 2 (GeneID 208)
* AKT3; AKT serine/threonine kinase 3 (GeneID 10000)
* MTOR; mechanistic target of rapamycin kinase (GeneID 2475)
* RPS6KB1; ribosomal protein S6 kinase B1 (GeneID 6198)
* RPS6KB2; ribosomal protein S6 kinase B2 (GeneID 6199)

[Network maps]
* PI3K signaling (nt06214)
* Colorectal cancer (nt06260)
* Gastric cancer (nt06261)
* Pancreatic cancer (nt06262)

[Pathways]
* PI3K-Akt signaling pathway (hsa04151)

[References]
* Marmor MD et al. Signal transduction and oncogenesis by ErbB/HER receptors. Int J Radiat Oncol Biol Phys 58:903-13 (2004) doi:10.1016/j.ijrobp.2003.06.002
* Scaltriti M and Baselga J. The epidermal growth factor receptor pathway: a model for targeted therapy. Clin Cancer Res 12:5268-72 (2006) doi:10.1158/1078-0432.CCR-05-1554
